Organism: Homo sapiens
Source: CORUM
Cell line: HEK293T cells
Purification: coimmunoprecipitation
Reference: PMID 21980433

Subunits (5):
- CUL5 (cullin 5): Cullin-5
- ELOB (elongin B): Elongin-B
- ELOC (elongin C): Elongin-C
- RNF7 (ring finger protein 7): RING-box protein 2
- SOCS2 (suppressor of cytokine signaling 2): Suppressor of cytokine signaling 2

Complex: SOCS2 ubiquitin ligase complex
SOCS2 is part of a multimeric complex with intrinsic ubiquitin ligase activity (PMID: 21980433).
Synonyms: CUL5-ELOB-ELOC-RNF7-SOCS2 complex
Functions: proteasomal protein catabolic process; protein ubiquitination; histone ubiquitin ligase activity
